Schematic view of the life cycle of SNJ1
ORF4 of the Temperate Archaeal Virus SNJ1 Governs the Lysis-Lysogeny Switch and Superinfection Immunity. Beibei Chen, et al. J Virol. 2020 Aug;94(16):e00841-20. PMC7394903, F8

Schematic view of the life cycle of SNJ1. (i) SNJ1 proviral genome resides in J7-1 cytoplasm as plasmid pHH205 with relative copy numbers 1 to 3. ORF4 represses the expression of the lytic pathway genes, presumably by binding to the viral DNA as a dimer, thus maintains SNJ1 in the lysogenic state. (ii to v) Upon MMC treatment, ORF4 was inactivated by an unknown mechanism, resulting in expression of the lytic pathway genes and replication of viral genome by the RepA protein. Host cells are lysed, and assembled progeny viruses are released into supernatant. (vi to x) Released SNJ1 viruses infect CJ7 either by entering the lysogenic state as a plasmid or by replicating actively in a process controlled by ORF4. (xi) A lysogen of SNJ1 (J7-1) was immune to superinfection of SNJ1 because ORF4 represses replication of the ejected gDNA.
